Glyceraldehyde-3-phosphate dehydrogenase (GAPDH, UniProt P04406)

Organism: Homo sapiens
EC: 1.2.1.12; 2.6.99.-
Copies in the complex: 4

Reactions catalysed
D-Glyceraldehyde 3-phosphate + NAD + Phosphoric acid <=> Glyceric acid 1,3-biphosphate + NADH
D-Glyceraldehyde 3-phosphate + NAD => Glyceric acid 1,3-biphosphate + Phosphate + NADH

Function
Has both glyceraldehyde-3-phosphate dehydrogenase and nitrosylase activities, thereby playing a role in glycolysis and nuclear functions, respectively. Participates in nuclear events including transcription, RNA transport, DNA replication and apoptosis. Nuclear functions are probably due to the nitrosylase activity that mediates cysteine S-nitrosylation of nuclear target proteins such as SIRT1, HDAC2 and PRKDC. Modulates the organization and assembly of the cytoskeleton. Facilitates the CHP1-dependent microtubule and membrane associations through its ability to stimulate the binding of CHP1 to microtubules (By similarity). Glyceraldehyde-3-phosphate dehydrogenase is a key enzyme in glycolysis that catalyzes the first step of the pathway by converting D-glyceraldehyde 3-phosphate (G3P) into 3-phospho-D-glyceroyl phosphate. Component of the GAIT (gamma interferon-activated inhibitor of translation) complex which mediates interferon-gamma-induced transcript-selective translation inhibition in inflammation processes. Upon interferon-gamma treatment assembles into the GAIT complex which binds to stem loop-containing GAIT elements in the 3'-UTR of diverse inflammatory mRNAs (such as ceruplasmin) and suppresses their translation.